Pathway figure: Co-targeting Androgen Receptor Splice Variants and mTOR signaling pathway for the Treatment of Castration-Resistant Prostate Cancer
Paper: Co-targeting Androgen Receptor Splice Variants and mTOR signaling pathway for the Treatment of Castration-Resistant Prostate Cancer. Minoru Kato, et al. Clin Cancer Res. ;22(11):2744-2754. PMC4891302, F6
Candidate Homo sapiens genes, from OCR of the figure and alias matching: AR, MTOR, UBE2C
Candidate Mus musculus genes, from OCR of the figure and alias matching: Ar, Mtor, Ube2c

Caption: A, EPI-002 inhibits transcriptional activity of FL-AR and AR-Vs which results in reduced expression of target genes such as PSA and UBE2C respectively. EPI reduces mTOR-regulated pS6. B, mTOR inhibitors such as everolimus (EVE) and low dose of BEZ blocks mTOR with concomitant increases in levels of FL-AR and AR-V. Increased levels of FL-AR lead to increased levels of expression of its target gene, PSA. Levels of AR-V7 target genes such as UBE2C are inhibited possibly by decreased transactivation of AR NTD or other unidentified mechanisms. C, Increased transcriptional activity of FL-AR due to increased levels in response to mTOR inhibition is blocked by AR-NTD antagonist. Combination of AR-NTD antagonist (EPI) and mTOR inhibitor blocks mTOR-regulated pS6 and transcriptional activity of AR-V7 to reduce levels of its target gene, UBE2C. Lines represent effects on activity. Thick arrows represent changes in levels of expression.
